Different HIF subtypes affect the polarization phenotype of macrophages
MicroRNA in extracellular vesicles regulates inflammation through macrophages under hypoxia. Ye Li, et al. Cell Death Discov. 2021;7:285. PMC8505641, F3

M1 signals such as IFN-γ and LPS promote the expression of HIF-1α, while M2 signals such as IL-4 and IL-13 facilitate the accumulation of HIF-2α. TLR4 was highly expressed in infiltrating macrophages, while the M2 response stimulated by IL-4 was inhibited under hypoxia. HIF-1α drives the expression of M1 macrophage, while HIF-2α is more closely related to M2 macrophage. Different miRNA can regulate the polarization of macrophages through the HIF pathway and affect the occurrence and development of inflammation.

Candidate Mus musculus genes, from OCR of the figure and alias matching: Hif1a, Il4ra, Stat3
